Capzb (MGI:MGI:104652)
Organism: Mus musculus
Type: Gene Ontology causal activity model

Annotated activities:
- Capzb has beta-tubulin binding; input Tubb3 [physical interaction: PMID 19806181]
- Capzb acts causally upstream of or within cell projection organization [mutant phenotype: PMID 15294161]
- Capzb acts causally upstream of or within actin polymerization or depolymerization [direct assay: PMID 30026308]
- Capzb acts causally upstream of or within muscle cell development (occurs in heart) [mutant phenotype: PMID 10601341]
- Capzb acts causally upstream of or within negative regulation of microtubule polymerization [direct assay: PMID 19806181]
- Capzb acts causally upstream of or within barbed-end actin filament capping [direct assay: PMID 17656356]
- Capzb acts causally upstream of or within activation of protein kinase C activity [mutant phenotype: PMID 12089068]
- Capzb acts causally upstream of or within lamellipodium assembly (occurs in hippocampal neuron) [mutant phenotype: PMID 19806181]
- Capzb acts causally upstream of or within lamellipodium assembly [mutant phenotype: PMID 15294161]
- Capzb acts causally upstream of or within neuron projection development (occurs in hippocampal neuron) [mutant phenotype: PMID 19806181]
- Capzb has protein binding; input Plekho1 [physical interaction: PMID 22553210]
Other statements:
- Capzb (contributes to actin filament binding) [direct assay: PMID 17656356]
- Capzb (contributes to protein binding (input Twf1)) [physical interaction: PMID 11604420]
- Capzb (located in Z disc (part of heart)) [direct assay: PMID 10601341]
- Capzb (located in Z disc (part of muscle cell; part of heart)) [sequence alignment: PMID 7929588]
- Capzb (located in cortical cytoskeleton (part of erythrocyte)) [direct assay: PMID 18723693]
- Capzb (located in intercalated disc (part of heart)) [direct assay: PMID 10601341]
- Capzb (located in intercalated disc (part of heart; part of muscle cell)) [sequence alignment: PMID 7929588]
- Capzb (located in lamellipodium) [direct assay: PMID 15294161]
- Capzb (located in membrane (part of erythrocyte)) [direct assay: PMID 18723693]
- Capzb (located in sperm head) [direct assay: PMID 19341723]
- Capzb (located in sperm head-tail coupling apparatus) [direct assay: PMID 30026308]
- Capzb (part of F-actin capping protein complex) [physical interaction: PMID 19806181]
- Z disc (part of heart) [sequence alignment: PMID 7929588]
- intercalated disc (part of heart) [sequence alignment: PMID 7929588]